Possible Homo sapiens genes, matched automatically to the figure's text: PHGDH, PSAT1, PSPH, SHMT2, SHMT1

Caption: The sources and metabolic functions of serine. Serine can be taken up directly from the extracellular environment, derived from intracellular protein via autophagy, produced by glycine conversion, or synthesized de novo via the serine synthesis pathway, to supply a major source of energy and a critical cellular component. Abbreviations: SSP, Serine synthesis pathway; 3-PG, 3-phosphoglycerate; 3-PHP, 3-phosphohydroxypyruvate; 3-PS, 3-phosphoserine; PHGDH, phosphoglycerate dehydrogenase; PSAT1, phosphoserine aminotransferase 1; PSPH, phosphoserine phosphatase; SHMT1/2, serine hydroxymethyltransferase 1/2; NAD+, nicotinamide adenine dinucleotide; NADH, reduced nicotinamide adenine dinucleotide; Glu, glutamine; α-KG, α-ketoglutarate; TCA, tricarboxylic acid; ROS, reactive oxygen species; GSH, glutathione; NADP+, nicotinamide adenine dinucleotide phosphate; NADPH, reduced nicotinamide adenine dinucleotide phosphate; P, phosphate group
Paper: Protein post-translational modifications in serine synthetic pathway: functions and molecular mechanisms. Mincong Shu, et al. Cell Commun Signal. 2025;23(NA). PMC12211383, F1
Pathway figure: Sources and metabolic functions of serine
